Smallbone2013 - Yeast metabolic model with linlog rate law (BioModels BIOMD0000000471): Tyrosine metabolism
Organism: Saccharomyces cerevisiae S288C
1 reaction.
The model assigns no subsystems; reactions are grouped by the KEGG pathway of their KEGG reaction, so a group may be only a fragment of its pathway.

reaction | equation | compartment | EC | gene rule | PMID
r_1063: tyrosine transaminase | 3-(4-hydroxyphenyl)pyruvate + L-glutamate ⇌ 2-oxoglutarate + L-tyrosine | cell | - | - | -